Pathway figure: Roles and locations of CCND2 and CTNNB1 in Hippo signaling pathway and HPV infection pathway
Paper: Establishment of multifactor predictive models for the occurrence and progression of cervical intraepithelial neoplasia. Mengjie Chen, et al. BMC Cancer. 2020;20:926. PMC7523359, F7
Text mining of the figure suggests these Homo sapiens genes: GSK3B, CTNNB1, CCND2

Caption: the roles and locations of CCND2 and CTNNB1 in Hippo signaling pathway and HPV infection pathway
